Enzyme: cathepsin V
EC 3.4.22.43
Class: Hydrolases > Acting on peptide bonds (peptidases) > Cysteine endopeptidases
Also called: Cathepsin L2; cathepsin U

## Reaction
* The recombinant enzyme hydrolyses proteins (serum albumin, collagen) and synthetic substrates (Z-Phe-Arg-NHMec > Z-Leu-Arg-NHMec > Z-Val-Arg-NHMec)

## Comment
* Cathepsin V is a human lysosomal cysteine endopeptidase of family C1 (papain family) that is maximally active at pH 5.7 and unstable at neutral pH. Compound E-64, leupeptin and chicken cystatin are inhibitors. Human cathepsin V shows expression restricted to thymus, testis, corneal epithelium and some colon and breast carcinomas. Human gene locus: 9q22.2

## Orthologs
* cathepsin V (CTSL2, CTSV, K01375): human CTSV

## History
* EC 3.4.22.43 created 2000

## References
* Bromme D et al. Human cathepsin V functional expression, tissue distribution, electrostatic surface potential, enzymatic characterization, and chromosomal localization. Biochemistry 38:2377-85 (1999) PMID:10029531
* Adachi W et al. Isolation and characterization of human cathepsin V: a major proteinase in corneal epithelium. Invest Ophthalmol Vis Sci 39:1789-96 (1998) PMID:9727401
* Santamaria I et al. Cathepsin L2, a novel human cysteine proteinase produced by breast and colorectal carcinomas. Cancer Res 58:1624-30 (1998) PMID:9563472
